Amphotericin B
Sus scrofa, Comparative Toxicogenomics Database, MeSH D000666

Amphotericin B results in increased expression of protein:
- IL6, PRKACG (PMID 24105867)

Interactions in context:
- N-(2-(4-bromocinnamylamino)ethyl)-5-isoquinolinesulfonamide inhibits the reaction [Amphotericin B results in increased expression of IL6 protein] (PMID 24105867)
- N-(2-(4-bromocinnamylamino)ethyl)-5-isoquinolinesulfonamide inhibits the reaction [Amphotericin B results in increased expression of PRKACG protein] (PMID 24105867)

Effects on cell and tissue processes:
- Amphotericin B results in increased cell death, in Kidney, Cell Line (PMID 24105867)
- Amphotericin B results in increased cellular response to DNA damage stimulus, in Kidney, Cell Line (PMID 24105867)
- [N-(2-(4-bromocinnamylamino)ethyl)-5-isoquinolinesulfonamide co-treated with Amphotericin B] results in increased nitric oxide biosynthetic process, in Kidney, Cell Line (PMID 24105867)
